N-acetylneuraminate degradation in Streptococcus suis (strain 05ZYH33)

Class: Amino-sugar metabolism

Sub-pathway: D-fructose 6-phosphate from N-acetylneuraminate
Step 3 of 5: N-acetylmannosamine-6-phosphate 2-epimerase, gene nanE (SSU05_1402), UniProt A4VW79, EC 5.1.3.9
  an N-acyl-D-mannosamine 6-phosphate => an N-acyl-D-glucosamine 6-phosphate [RHEA:23932]
  aldehydo-N-acetyl-D-mannosamine 6-phosphate => N-acetyl-D-glucosamine 6-phosphate [RHEA:25257]
  Evidence for the pathway: by sequence model
Step 5 of 5: Glucosamine-6-phosphate deaminase, gene nagB (SSU05_0634), UniProt A4VU11, EC 3.5.99.6
  alpha-D-glucosamine 6-phosphate + H2O = beta-D-fructose 6-phosphate + NH4(+) [RHEA:12172]
  Function: Catalyzes the reversible isomerization-deamination of glucosamine 6-phosphate (GlcN6P) to form fructose 6-phosphate (Fru6P) and ammonium ion.
  Evidence for the pathway: by sequence model
